Organism: Thermotoga maritima (strain ATCC 43589 / DSM 3109 / JCM 10099 / NBRC 100826 / MSB8)

Sub-pathway: S-adenosyl-L-methionine from L-methionine
Step 1 of 1: S-adenosylmethionine synthase, gene metK (TM_1658), UniProt Q9X1Y8, EC 2.5.1.6
  L-methionine + ATP + H2O = S-adenosyl-L-methionine + phosphate + diphosphate [RHEA:21080]
  Cofactors: Mg(2+), K(+)
  Location: Cytoplasm
  Evidence for the pathway: by sequence model

Pathway: S-adenosyl-L-methionine biosynthesis (amino-acid biosynthesis) in Thermotoga maritima (strain ATCC 43589 / DSM 3109 / JCM 10099 / NBRC 100826 / MSB8).
